MAPK14 (mitogen-activated protein kinase 14) (part 3 of 4)
Homo sapiens, CollecTRI2

Regulator class: candidate transcription cofactor
Content: signed links from curated resources and from text mining of abstracts (ExTRI2); counts in brackets are statements of an increase or a decrease

Activated targets, continued:
- NMI: ExTRI2; PMID 30521142
- NOD1: ExTRI2; PMID 36043447
- NOS1: ExTRI2 (3 up, 0 down); PMID 21933441, 26422672, 12354397
- NOS2: ExTRI2 (200 up, 18 down); PMID 16033422, 11447036, 12390692, 14522818, 21547253, 23969120, 34022281, 17348024 and 190 more
- NOS3 (nitric oxide synthase 3): ExTRI2 (19 up, 12 down); PMID 22572461, 17167542, 25555250, 15333638, 16497991, 35950100, 24200868, 24827148 and 14 more
- NOTCH1: ExTRI2 (2 up, 0 down); PMID 16622004, 28446540
- NOTCH2: ExTRI2; PMID 23589286
- NOTCH3: ExTRI2 (4 up, 0 down); PMID 30081092, 28446540
- NOTCH4: ExTRI2 (2 up, 0 down); PMID 34988077, 36817473
- NOX1: ExTRI2 (3 up, 0 down); PMID 18817866, 23415682, 25596430, 16213474
- NOX4: ExTRI2 (4 up, 0 down); PMID 25596430, 19388821, 28484701, 32893325
- NOXO1: ExTRI2; PMID 30279516
- NPNT (nephronectin): ExTRI2; PMID 30524949
- NPPA: ExTRI2 (7 up, 0 down); PMID 9685422, 9584192, 28158919, 10409213, 17575032, 33959033
- NPPB: ExTRI2 (14 up, 0 down); PMID 25869677, 15081310, 10587524, 10642296, 21812548, 24505034, 10904011, 19158604 and 4 more
- NPR1 (natriuretic peptide receptor 1): ExTRI2 (2 up, 0 down); PMID 15007040
- NPY: ExTRI2; PMID 20685868
- NQO1: ExTRI2 (9 up, 1 down); PMID 22031657, 22260728, 22749808, 28392465, 34314818, 33424997, 26600714
- NR0B2: ExTRI2; PMID 25187664
- NR1H4 (nuclear receptor subfamily 1 group H member 4): ExTRI2 (4 up, 1 down); PMID 21947253, 19187229, 29328388
- NR2F1: ExTRI2; PMID 35471456
- NR4A1: ExTRI2 (8 up, 0 down); PMID 28337303, 27889907, 20381497, 20829507, 34449315, 18949369, 34043967
- NR4A2: ExTRI2 (3 up, 0 down); PMID 25752609, 19544469, 19246938
- NR4A3: ExTRI2; PMID 14962944
- NRAS: ExTRI2; PMID 21083984
- NRP1: ExTRI2 (2 up, 0 down); PMID 12910515, 32911099
- NT5E: ExTRI2 (3 up, 0 down); PMID 32604872, 14623316
- NTS: ExTRI2; PMID 36345168
- NTSR1: ExTRI2 (8 up, 0 down); PMID 18974393, 19470787, 20877355, 21097678, 15310753, 20818983
- NUP62: ExTRI2 (5 up, 2 down); PMID 32000066, 28266555, 30242669, 36522638, 36028178, 31037147, 25295079, 25749037
- OCIAD1: ExTRI2; PMID 20515946
- ODC1: ExTRI2; PMID 27473037
- OGDH: ExTRI2; PMID 34534287
- OLR1: ExTRI2 (5 up, 0 down); PMID 18817866, 24902807, 12384456, 18282574, 19782984
- OPRM1: ExTRI2; PMID 23485395, 16138080
- OSGIN1: ExTRI2; PMID 37646890
- OTUD5: ExTRI2; PMID 34232309
- P2RX7: ExTRI2 (2 up, 0 down); PMID 36589747
- P2RY1: ExTRI2; PMID 30232011
- P2RY12: ExTRI2; PMID 28753204
- PAK6: ExTRI2 (2 up, 0 down); PMID 15550393
- PARP1: ExTRI2; PMID 32238777, 24758086
- PAX2: ExTRI2; PMID 20392803
- PCK1: ExTRI2 (2 up, 0 down); PMID 16849326, 16960379
- PCK2: ExTRI2 (8 up, 0 down); PMID 16807249, 16803882, 16319064, 12217859, 9712902
- PCNA: ExTRI2 (7 up, 1 down); PMID 37627005, 16226824, 34294368, 32419149, 31700003, 22258892, 19144735, 32630288 and 1 more
- PDGFB: ExTRI2; PMID 10506481
- PDIA3: ExTRI2; PMID 35155431
- PDIA3P1: ExTRI2; PMID 35836243
- PDK4: ExTRI2 (2 up, 0 down); PMID 20181797, 21818153, 20739620
- PDPK1: ExTRI2; PMID 24632950
- PDX1: ExTRI2 (5 up, 0 down); PMID 23331010, 11574405, 9252422, 14968293
- PENK: ExTRI2 (3 up, 0 down); PMID 10762717, 11382404
- PFKFB3: ExTRI2 (3 up, 0 down); PMID 36803959, 23548149, 28834297, 25046111
- PGLYRP2 (peptidoglycan recognition protein 2): ExTRI2; PMID 16239516
- PGR: ExTRI2 (2 up, 1 down); PMID 20974639, 35914132, 22860234
- PHLDA1: ExTRI2; PMID 15037619
- PHLDA2: ExTRI2; PMID 34475057
- PI3: ExTRI2 (5 up, 0 down); PMID 10836611, 11180173, 12542536
- PIAS2: ExTRI2; PMID 14514699
- PIEZO1: ExTRI2; PMID 33758095
- PIGR: ExTRI2; PMID 12654638
- PIK3R1: ExTRI2; PMID 19570915
- PKN3: ExTRI2; PMID 35028715
- PLA2G1B: ExTRI2 (7 up, 1 down); PMID 9183015, 10897414, 2971676, 16120751, 19393651, 17054728, 34246631, 14691575 and 1 more
- PLA2G4A: ExTRI2 (41 up, 1 down); PMID 17605255, 27838690, 18457971, 17483741, 36609266, 28341536, 37766498, 16674821 and 34 more
- PLA2G6: ExTRI2; PMID 22194610
- PLA2G7: ExTRI2 (6 up, 0 down); PMID 15215249, 21052011, 23623642
- PLAU: ExTRI2 (25 up, 10 down); PMID 23183001, 21567400, 15679050, 34450502, 10537311, 15557793, 21091771, 12377770 and 17 more
- PLCG1: ExTRI2; PMID 20208539, 28097087
- PLD2: ExTRI2 (2 up, 0 down); PMID 21893037, 11447348
- PLEK: ExTRI2; PMID 35087525
- PLG (plasminogen): ExTRI2; PMID 18562486
- PLIN5: ExTRI2; PMID 31614673
- PMAIP1: ExTRI2 (7 up, 0 down); PMID 20393480, 23934659, 30883017, 20935673, 15542843
- PMEPA1: ExTRI2 (3 up, 0 down); PMID 28802000
- PML: ExTRI2; PMID 10878008
- POLB: ExTRI2 (2 up, 0 down); PMID 27347199
- POMC: ExTRI2 (6 up, 0 down); PMID 19389701, 28202578, 21742013, 20056821, 30981281, 33560661
- PON2: ExTRI2; PMID 23047827
- POSTN: ExTRI2 (5 up, 1 down); PMID 21367774, 29644894, 17485602
- POU2AF1: ExTRI2; PMID 16618600
- POU5F1: ExTRI2 (2 up, 1 down); PMID 20739663, 35103981, 24607276, 26025760
- PPARD: ExTRI2 (2 up, 0 down); PMID 10969080, 12512042, 24806616
- PPARG (peroxisome proliferator activated receptor gamma): ExTRI2 (19 up, 11 down); PMID 16338464, 23603106, 16443758, 22095985, 20414969, 19948881, 31168510, 35793569 and 24 more
- PPARGC1A: ExTRI2 (37 up, 4 down); PMID 21156859, 23257354, 17488713, 28786152, 15767263, 31473487, 16272151, 18276754 and 24 more
- PPP1R14A: ExTRI2; PMID 22538237
- PPP3CA: ExTRI2 (4 up, 0 down); PMID 12899698, 35418961, 19542562, 12576482
- PPP3CC: ExTRI2 (2 up, 0 down); PMID 38167059
- PRAP1: ExTRI2; PMID 36612038
- PRDM1: ExTRI2 (5 up, 0 down); PMID 36443297, 19915049, 16798741, 33344654
- PRDM16: ExTRI2; PMID 29021914
- PRDX1: ExTRI2 (8 up, 0 down); PMID 18451500, 29032183, 23602274, 11796722
- PRDX2: ExTRI2; PMID 20347000
- PRDX6: ExTRI2 (2 up, 1 down); PMID 24444391, 30562740, 21346153
- PRKAA2: ExTRI2; PMID 19020741
- PRKCD: ExTRI2 (3 up, 0 down); PMID 29920240, 21364669, 19169273, 22103274, 15843035
- PRKCG: ExTRI2; PMID 23226236
- PRKD1: ExTRI2; PMID 14607845
- PRL: ExTRI2 (8 up, 3 down); PMID 30721716, 32894113, 36219868, 32395971, 15763432, 28938400, 31838975
- PRNP: ExTRI2 (2 up, 0 down); PMID 15936714
- PRRT2: ExTRI2; PMID 20883689
- PRSS3: ExTRI2; PMID 37395651
- PSEN1: ExTRI2 (2 up, 0 down); PMID 27278235, 12185362
- PSME3: ExTRI2; PMID 25908095
- PTEN (phosphatase and tensin homolog): ExTRI2 (7 up, 2 down); PMID 16873694, 16418168, 19587525, 22367504, 28937318, 30680530, 19206163, 17384440
- PTGER2: ExTRI2 (4 up, 0 down); PMID 11993722, 20697426
- PTGES: ExTRI2 (4 up, 1 down); PMID 28983247, 30897501, 30214544, 32926636, 20132809, 16766159
- PTGES3: ExTRI2; PMID 15040786
- PTGS2: ExTRI2 (434 up, 9 down); PMID 11795877, 17482227, 16765938, 12892999, 18212353, 15300199, 14514436, 10974021 and 365 more
- PTHLH (parathyroid hormone like hormone): ExTRI2 (2 up, 0 down); PMID 11964407
- PTK2: ExTRI2 (5 up, 0 down); PMID 26835911, 19340459, 18583311, 12012331, 29504176, 22776966
- PTK2B: ExTRI2; PMID 20403980, 17303659
- PTPN6: ExTRI2; PMID 22499584
- PTX3: ExTRI2 (2 up, 1 down); PMID 30268796, 23573312, 32148554
- PXN: ExTRI2; PMID 20230795
- RAB3A: ExTRI2; PMID 11074007
- RAC1: ExTRI2 (3 up, 2 down); PMID 17658519, 16257181, 28483380, 15331440
- RAD51: ExTRI2; PMID 18430445
- RALB: ExTRI2; PMID 28546426
- RAP1A: ExTRI2 (4 up, 0 down); PMID 33275139, 31401046, 10861233, 11134332
- RAPGEF3: ExTRI2; PMID 27984207, 23845590
- RB1: ExTRI2; PMID 20423281
- RBM3: ExTRI2; PMID 35930183
- RBP4: ExTRI2; PMID 15530151
- RCAN1: ExTRI2; PMID 19725972
- REG1B: ExTRI2; PMID 27798352
- RELA: ExTRI2 (2 up, 0 down); PMID 19235539, 23088768, 37836578, 24806617, 25156800
- RELN: ExTRI2; PMID 28676854
- RET (ret proto-oncogene): ExTRI2; PMID 37059179
- RETN: ExTRI2; PMID 22573555, 17890220
- RFNG: ExTRI2; PMID 31529314
- RGS16 (regulator of G protein signaling 16): ExTRI2 (2 up, 0 down); PMID 38141114
- RGS2: ExTRI2; PMID 16934753
- RGS7 (regulator of G protein signaling 7): ExTRI2; PMID 10426315
- RHOA: ExTRI2 (5 up, 2 down); PMID 16645187, 17018860, 17130286, 33662817, 16257181
- RHOB: ExTRI2 (3 up, 0 down); PMID 24121479, 21565167, 28323887
- RNF123: ExTRI2 (2 up, 0 down); PMID 18346979, 15746179
- ROBO1: ExTRI2; PMID 23814012
- RPL12: ExTRI2; PMID 32805647
- RPS6KA3: ExTRI2 (3 up, 0 down); PMID 37059179, 12697810
- RPS6KA4 (ribosomal protein S6 kinase A4): ExTRI2 (7 up, 0 down); PMID 18690222, 15910281, 23675462, 11035004, 10706690, 10806207
- RPS6KA5: ExTRI2 (15 up, 0 down); PMID 17397860, 21106525, 18690222, 22511272, 15056660, 15635602, 28870089, 19672773 and 18 more
- RPS6KB1: ExTRI2 (3 up, 0 down); PMID 20657550, 9299480, 34486982
- RRAS: ExTRI2; PMID 33159887
- RTN4: ExTRI2 (2 up, 0 down); PMID 29412690, 37890359, 16095439
- RUNX1 (RUNX family transcription factor 1): ExTRI2 (4 up, 1 down); PMID 32319515, 28012022, 29290625, 34169072, 33135824
- RUNX2: ExTRI2 (37 up, 7 down); PMID 22397994, 29495001, 24743742, 33196456, 32549582, 22072425, 33204153, 20564243 and 39 more
- RXFP1 (relaxin family peptide receptor 1): ExTRI2; PMID 15956720
- RXFP2: ExTRI2; PMID 15956720
- S100A1 (S100 calcium binding protein A1): ExTRI2; PMID 21585276
- S100A7A: ExTRI2; PMID 36982421
- S100A8: ExTRI2 (2 up, 0 down); PMID 28771806, 19122179, 19201880
- S100A9: ExTRI2 (2 up, 0 down); PMID 28771806, 23563247
- S1PR1: ExTRI2; PMID 35854395
- SAMD9: ExTRI2; PMID 18094730
- SAT1: ExTRI2 (2 up, 0 down); PMID 35447293, 12470598
- SCGB2A2: ExTRI2; PMID 26207726
- SCGB3A1: ExTRI2; PMID 18978304
- SCN10A: ExTRI2 (4 up, 0 down); PMID 16014723, 18354022, 27708397, 32101460
- SCNN1A: ExTRI2 (4 up, 3 down); PMID 23324889, 27058411, 30271405, 31659629, 26365358, 17960568
- SELE: ExTRI2 (19 up, 5 down); PMID 9006914, 29402939, 17371946, 18448073, 11451745, 25220060, 34699634, 20484867 and 10 more
- SELL: ExTRI2 (2 up, 1 down); PMID 10419535, 10601018, 3301789, 34126342
- SELP: ExTRI2 (10 up, 0 down); PMID 24396117, 15155098, 19231583, 21052844, 31476327, 25527699, 17028194, 19934866 and 2 more
- SEMA3A (semaphorin 3A): ExTRI2; PMID 14656993
- SEMA4D: ExTRI2; PMID 26138525
- SERGEF: ExTRI2; PMID 33262643
- SERPINA1: ExTRI2; PMID 21723846
- SERPINB1: ExTRI2; PMID 24899316
- SERPINB5: ExTRI2 (3 up, 1 down); PMID 28521467, 34662721, 21187389
- SERPINE1: ExTRI2 (31 up, 1 down); PMID 22572461, 37356621, 11440977, 20171267, 21945446, 24500480, 17949793, 16428834 and 17 more
- SERPINH1: ExTRI2; PMID 27235791
- SESN2: ExTRI2 (3 up, 0 down); PMID 25637945, 24535669, 29931745
- SETD1A: ExTRI2; PMID 34670213
- SGK1: ExTRI2 (9 up, 1 down); PMID 10842172, 23152905, 12488318, 18614997, 15007040, 27020669, 14725621, 37343898 and 1 more
- SIK1: ExTRI2 (2 up, 0 down); PMID 11093030, 15910281, 20637838
- SLC11A1 (solute carrier family 11 member 1): ExTRI2; PMID 10678911
- SLC12A2: ExTRI2 (2 up, 0 down); PMID 35465284, 36008477
- SLC16A7: ExTRI2 (2 up, 0 down); PMID 19794395
- SLC17A5: ExTRI2; PMID 30315252
- SLC1A2: ExTRI2 (4 up, 1 down); PMID 34731618, 30429824, 25052197, 28587384
- SLC22A5: ExTRI2 (2 up, 0 down); PMID 36293168
- SLC25A19: ExTRI2; PMID 11369767
- SLC2A1: ExTRI2 (7 up, 1 down); PMID 34790014, 31294467, 26025760, 15988698, 9401960, 9252481, 15649634
- SLC2A3: ExTRI2; PMID 25046111
- SLC2A4: ExTRI2 (17 up, 2 down); PMID 11672439, 15947002, 35521592, 36144260, 26025760, 18059607, 15665038, 16736133 and 11 more
- SLC41A1: ExTRI2; PMID 26355001
- SLC5A1: ExTRI2 (2 up, 0 down); PMID 30503674
- SLC5A3 (solute carrier family 5 member 3): ExTRI2; PMID 9633613
- SLC5A5: ExTRI2 (7 up, 0 down); PMID 22157753, 12907753, 18319322, 7208872
- SLC6A12: ExTRI2; PMID 9633613
- SLC6A2: ExTRI2; PMID 21498515, 25724654
- SLC6A4: ExTRI2 (9 up, 3 down); PMID 15634764, 20827273, 23727352, 30297392, 35670957, 16452991, 19121357, 20298763 and 3 more
- SLC7A1: ExTRI2; PMID 21846809
- SLC7A11: ExTRI2 (3 up, 1 down); PMID 27129162, 37816731, 12498985
- SLC8A1 (solute carrier family 8 member A1): ExTRI2 (7 up, 1 down); PMID 15850567, 19661061, 17446459, 22708976, 27378593, 12502566
- SLC9A8: ExTRI2; PMID 21106692
- SLC9C1: ExTRI2 (2 up, 0 down); PMID 20595785
- SLIT2: ExTRI2; PMID 23814012
- SLPI: ExTRI2; PMID 21112636
- SMAD2 (SMAD family member 2): ExTRI2 (5 up, 0 down); PMID 29926545, 15520018, 30046209, 15056732, 21802298, 19109253
- SMAD3: ExTRI2 (4 up, 1 down); PMID 12270924, 37734427, 15520018, 25120713, 17823303, 17197157
- SMAD7 (SMAD family member 7): ExTRI2 (2 up, 0 down); PMID 28983617, 12947087, 17172861
- SMN1: ExTRI2 (5 up, 0 down); PMID 19648294, 23656793
- SMPD3: ExTRI2 (2 up, 0 down); PMID 24007266, 25347576, 18653803, 27243975
- SMURF1: ExTRI2; PMID 23042144
- SNAI1 (snail family transcriptional repressor 1): ExTRI2 (15 up, 4 down); PMID 33708887, 27531877, 23516577, 31661126, 21885439, 20851575, 33333840, 23403951 and 10 more
- SNAI2 (snail family transcriptional repressor 2): ExTRI2 (8 up, 3 down); PMID 26996556, 23403951, 38137525, 28445989, 17295233, 30562740, 36521556, 27925454
- SOCS3: ExTRI2 (16 up, 3 down); PMID 33930700, 21545585, 11727828, 15728454, 33023610, 19129540, 17609438, 17312125 and 5 more
- SOD2 (superoxide dismutase 2): ExTRI2 (7 up, 0 down); PMID 22139847, 20460768, 24376630, 31751919, 12031898, 15556273, 35594792, 12957656 and 1 more
- SOST: ExTRI2 (3 up, 0 down); PMID 30735798, 28000869
- SOX10: ExTRI2; PMID 20720108, 22511272
- SOX4: ExTRI2; PMID 34051020
- SOX9 (SRY-box transcription factor 9): ExTRI2 (5 up, 2 down); PMID 15564911, 32549582, 16387856, 28059449, 23776632, 18302237, 18506848, 18177852 and 2 more
- SP7 (Sp7 transcription factor): ExTRI2 (22 up, 3 down); PMID 22397994, 20682789, 19125191, 27450807, 18056716, 32901870, 16000303, 37573809 and 15 more
- SPARC: ExTRI2 (6 up, 0 down); PMID 19920824, 23513064, 11554745, 16093428
- SPHK1: ExTRI2 (3 up, 0 down); PMID 28028363
- SPINK5: ExTRI2; PMID 11602680
- SPP1: ExTRI2 (17 up, 1 down); PMID 15387967, 26950201, 26073326, 30010216, 11854297, 11278573, 27959394, 10916092 and 7 more
- SPRR1B: ExTRI2 (2 up, 0 down); PMID 20042643
- SQSTM1: ExTRI2 (3 up, 0 down); PMID 24269898, 34861471
- SREBF2: ExTRI2 (4 up, 0 down); PMID 34836195, 26984409, 31720078
- SRF: ExTRI2 (2 up, 0 down); PMID 22073300, 21302281
- SRP72 (signal recognition particle 72): ExTRI2; PMID 20729213
- SRSF3: ExTRI2; PMID 31505169, 32999004
- SRSF5: ExTRI2; PMID 32999004
- ST18: ExTRI2; PMID 35396567
- ST3GAL4: ExTRI2 (2 up, 1 down); PMID 27821620, 25941329
- ST3GAL6: ExTRI2; PMID 25941329
- STAR: ExTRI2 (5 up, 1 down); PMID 12580761, 33129993, 33130150, 15713539, 27397680
- STAT1: ExTRI2 (4 up, 0 down); PMID 10514514, 14556849, 16024814
- STAT3: ExTRI2 (7 up, 5 down); PMID 10445852, 10523640, 24845028, 12208955, 27174766, 31244991, 24266654, 10727406 and 5 more
- STAT6: ExTRI2; PMID 26134630
- STEAP4: ExTRI2; PMID 35463853
- STIM1: ExTRI2 (4 up, 0 down); PMID 25016017
- STS: ExTRI2; PMID 31903272, 33717117
- SULT2A1: ExTRI2; PMID 23065828
- SVIL: ExTRI2; PMID 29954442
- SYT1: ExTRI2; PMID 29901086
- TAB1: ExTRI2; PMID 23722236
- TAC4: ExTRI2; PMID 22384199
- TARDBP: ExTRI2; PMID 30784197, 21819629
- TERF2 (telomeric repeat binding factor 2): ExTRI2; PMID 29983416
- TET3: ExTRI2; PMID 32014008
- TFAM (transcription factor A, mitochondrial): ExTRI2 (4 up, 0 down); PMID 30862036, 29856906
- TFAP2A: ExTRI2; PMID 19147542
- TFF2: ExTRI2; PMID 22182301
- TFRC: ExTRI2 (4 up, 0 down); PMID 19108947, 31105999
- TGFA: ExTRI2; PMID 24844442, 26658844
- TGFB1: ExTRI2 (54 up, 5 down); PMID 12679868, 14613582, 31539104, 20603157, 14633628, 11053476, 11511516, 37356621 and 36 more
- TGFB2: ExTRI2 (5 up, 0 down); PMID 16467496, 17261761, 33369638, 18039789, 19235829
- TGFBR2: ExTRI2 (3 up, 0 down); PMID 17107667, 17261761, 25120713
- TGM1: ExTRI2 (5 up, 0 down); PMID 26305102, 11029458, 30317634
- TGM2: ExTRI2 (2 up, 1 down); PMID 30587607, 34014552, 36625590
- THBS1: ExTRI2 (13 up, 0 down); PMID 15716330, 12456654, 23119050, 25963668, 22776902, 11955611, 16624629, 25313537 and 2 more
- TIMP1: ExTRI2 (12 up, 9 down); PMID 20683677, 15240007, 31969449, 30344920, 17012236, 10866818, 17133487, 17369856 and 13 more
- TIMP3: ExTRI2 (4 up, 1 down); PMID 36125433, 23468994
- TLR2: ExTRI2 (8 up, 11 down); PMID 11867630, 15864780, 15804289, 11972630, 15125785, 16115866, 18722665, 22759314 and 7 more
- TLR3: ExTRI2; PMID 27075970
- TLR4: ExTRI2 (17 up, 1 down); PMID 20202224, 36749400, 31388770, 11972630, 15804289, 23333289, 24902807, 23234315 and 7 more
- TLR9: ExTRI2 (4 up, 0 down); PMID 11947920, 11972630
- TNC: ExTRI2 (4 up, 0 down); PMID 19040616, 21898349, 23454256, 15592496
- TNF: ExTRI2 (359 up, 34 down); PMID 20868379, 9933633, 14553829, 12506117, 20230629, 16051807, 21873449, 11675371 and 361 more
- TNFAIP3: ExTRI2 (2 up, 0 down); PMID 27183919, 24023826, 33008925
- TNFRSF10A: ExTRI2; PMID 24930757
- TNFRSF10B: ExTRI2 (8 up, 0 down); PMID 21907193, 25461556, 21195543, 34599545, 24930757, 22309674
- TNFRSF11A: ExTRI2; PMID 15232218
- TNFRSF11B: ExTRI2 (17 up, 5 down); PMID 18302623, 12067713, 28143606, 22634178, 16133687, 33615520, 17443309, 26947973 and 12 more
- TNFRSF1A (TNF receptor superfamily member 1A): ExTRI2 (2 up, 3 down); PMID 18442799, 15542843
- TNFRSF1B: ExTRI2 (2 up, 0 down); PMID 15310753, 18467504
- TNFRSF9: ExTRI2 (2 up, 0 down); PMID 16493029, 34864064
- TNFSF10: ExTRI2 (4 up, 0 down); PMID 18842989, 22106296, 14648593, 36291141
- TNFSF11: ExTRI2 (35 up, 4 down); PMID 18302623, 17032166, 22634178, 30626205, 16316790, 26621504, 24448827, 12011070 and 20 more
- TNFSF13B: ExTRI2; PMID 16740602, 20089415, 19406831
- TNIP3: ExTRI2; PMID 26747838
- TNMD: ExTRI2 (3 up, 0 down); PMID 29286087, 18162552
- TNN: ExTRI2 (3 up, 0 down); PMID 15592496
- TP53 (tumor protein p53): ExTRI2 (67 up, 11 down); PMID 21656826, 19584293, 17219434, 30614034, 12807754, 32988877, 15784962, 31682715 and 85 more
- TP73: ExTRI2 (2 up, 0 down); PMID 11840343, 15865926
- TRAF6: ExTRI2; PMID 36012669
- TREM1: ExTRI2 (3 up, 0 down); PMID 27237091, 17202378, 20811938
- TRHR: ExTRI2; PMID 29462796
- TRIM22: ExTRI2; PMID 23659673
- TRIM28: ExTRI2; PMID 37522419
- TRIM63: ExTRI2; PMID 32326654, 19955483
- TRPA1: ExTRI2 (6 up, 0 down); PMID 31659953, 32919979, 26831807, 16110328, 33805042
- TRPC6: ExTRI2 (4 up, 0 down); PMID 36206825, 4708761, 36016537, 37093037
- TRPM8 (transient receptor potential cation channel subfamily M member 8): ExTRI2; PMID 29102663
- TRPV1: ExTRI2 (8 up, 0 down); PMID 36430617, 12367506, 30205521, 24333674, 28973050, 22466127, 32138533
- TRPV4 (transient receptor potential cation channel subfamily V member 4): ExTRI2 (2 up, 1 down); PMID 31996516, 36639736, 34499186
- TRPV6: ExTRI2 (2 up, 0 down); PMID 28578001
- TSC22D3: ExTRI2; PMID 36081527
- TSLP (thymic stromal lymphopoietin): ExTRI2 (7 up, 0 down); PMID 29279286, 17513456, 23310954, 29420995, 22888172, 22460292
- TWIST1: ExTRI2 (5 up, 1 down); PMID 31661126, 23403951, 30562740, 21098640, 31383001, 22006115
- TXN: ExTRI2 (2 up, 1 down); PMID 31547465, 22246375, 32342591, 17893047
- TXNIP: ExTRI2 (8 up, 2 down); PMID 20624390, 25600403, 19254690, 33011160, 30728885, 11579135, 28669627, 16938273 and 1 more
- TYMP: ExTRI2 (2 up, 0 down); PMID 20214978, 23299493
- TYR: ExTRI2 (20 up, 4 down); PMID 28943528, 17083486, 15760340, 20053998, 20208349, 21667118, 17521910, 19207217 and 16 more
- TYROBP: ExTRI2; PMID 30273629
- TYRP1: ExTRI2 (3 up, 0 down); PMID 19389701, 21667118, 35211932, 21532269
- UBR2: ExTRI2 (2 up, 0 down); PMID 23568773, 30342032
- UCP1: ExTRI2 (24 up, 3 down); PMID 24825887, 23257354, 24150604, 20594991, 29631143, 34707293, 36438760, 11369767 and 19 more
- USF1 (upstream transcription factor 1): ExTRI2; PMID 18817855
- USP19: ExTRI2 (3 up, 0 down); PMID 21503966, 32798288
- UTRN: ExTRI2 (3 up, 0 down); PMID 29877606, 30862036
- VCAM1 (vascular cell adhesion molecule 1): ExTRI2 (72 up, 6 down); PMID 30654085, 9020057, 14762656, 17880767, 22122523, 25277191, 22554771, 25967876 and 50 more
- VCL: ExTRI2; PMID 32636624
- VDR: ExTRI2 (11 up, 1 down); PMID 17974568, 21701827, 11983707, 20208539, 27174721, 15037631
- VEGFA: ExTRI2 (133 up, 6 down); PMID 21220497, 22362129, 25784991, 11440977, 19603178, 23755789, 10733912, 23177780 and 109 more
- VEGFC: ExTRI2 (8 up, 0 down); PMID 26829032, 12471041, 21999474, 17425689, 24048742, 27252405, 18667841
- VHL: ExTRI2 (3 up, 0 down); PMID 22506063, 14583436
- VIM: ExTRI2 (5 up, 2 down); PMID 31661126, 33333840, 26873752, 28445989, 15797859, 9779816, 21098640, 28413487 and 1 more
- VIPR2: ExTRI2; PMID 20196778
- VWF: ExTRI2; PMID 32188582
- WDR35: ExTRI2 (5 up, 0 down); PMID 23227925, 24859235, 23289926
- WNT11: ExTRI2; PMID 26407593
- WNT3: ExTRI2; PMID 34197726
- WNT5A: ExTRI2 (3 up, 0 down); PMID 24954857, 24728340
- XAF1 (XIAP associated factor 1): ExTRI2; PMID 27121748
- XBP1 (X-box binding protein 1): ExTRI2; PMID 21892182
- XDH: ExTRI2 (5 up, 0 down); PMID 16452486, 18669934, 16632522
- XRCC1: ExTRI2; PMID 27026405
- XYLT1 (xylosyltransferase 1): ExTRI2; PMID 17635914
- YAP1: ExTRI2 (4 up, 1 down); PMID 27913436, 33610907, 36244032, 34118488, 31849712, 37042189
- YY1 (YY1 transcription factor): ExTRI2; PMID 16103877
- ZC3H12A: ExTRI2 (5 up, 0 down); PMID 29103983, 31155290, 27035356
- ZEB1: ExTRI2 (3 up, 0 down); PMID 27292262, 32179921, 37318032, 31783584, 27925454
- ZEB2: ExTRI2 (2 up, 0 down); PMID 26824454
- ZFAS1: ExTRI2 (2 up, 0 down); PMID 33391210
- ZFP36 (ZFP36 zinc finger CCCH-type): ExTRI2 (14 up, 8 down); PMID 34985993, 23030431, 23499908, 17617583, 35920669, 19586683, 15187092, 29128684 and 17 more
- ZNF580: ExTRI2; PMID 20382120
- ZNF77 (zinc finger protein 77): ExTRI2; PMID 28404378

Repressed targets (309):
- NFYA: ExTRI2; PMID 30392062
- CDK1: ExTRI2 (1 up, 5 down); PMID 37454120, 14585987, 16151644, 17015169, 15200121, 27998766
- ERP29: ExTRI2; PMID 19265690
- PLIN2: ExTRI2 (1 up, 1 down); PMID 22426621, 22289388
- SRA1: ExTRI2; PMID 35970372
- MYH7B: ExTRI2; PMID 33053365
- FTH1: ExTRI2 (0 up, 4 down); PMID 36940732
- SIK2: ExTRI2; PMID 37386070
- LDLR: ExTRI2 (1 up, 8 down); PMID 10881752, 16149074, 10391894, 17344580, 24472543, 27663646, 32685494
- CCNL2: ExTRI2 (0 up, 2 down); PMID 34294368
- IRF1: ExTRI2 (0 up, 3 down); PMID 16140971, 12232043, 22464096, 16532349
- GPR173: ExTRI2; PMID 30716364
- OCLN: ExTRI2 (6 up, 8 down); PMID 17169842, 31307477, 21480332, 29402773, 33165026, 34896485, 14734653, 12639893 and 6 more
- BNIP3L: ExTRI2; PMID 34861471
- MT2A: ExTRI2; PMID 30626739
- AHSG: ExTRI2; PMID 26068716
- AGPS: ExTRI2; PMID 30496826
- SRC: ExTRI2 (1 up, 1 down); PMID 26363223, 36625590
- CD9: ExTRI2 (0 up, 2 down); PMID 25200404, 22579611
- SERPINF1: ExTRI2; PMID 33328159, 30157491
- ACE2: ExTRI2 (0 up, 3 down); PMID 33536929, 18403595, 23535237, 23751363
